# ID1
Organism: Homo sapiens
Identifier: P41134
Protein name: DNA-binding protein inhibitor ID-1

Regulation collected from pathway and interaction resources:
TCF3 (Transcription factor E2-alpha) activates ID1 [ACSN, Cui2007, HINT, HPRD, HuRI, Lit-BM-17, NetPath, SPIKE, Wang; PMID 17018611, 17299729, 17490644, 22564737, 10915743, 19125693, 26496610, 9242638, 11591653, 22354994, 1922066]
SMAD4 (SMAD family member 4) inhibits (majority of sources) or activates ID1 [ACSN, Wang; PMID 11074002, 16831886, 17490644, 18832382, 9389648]
CAMK2A (Calcium/calmodulin-dependent protein kinase type II subunit alpha) activates ID1 [PhosphoSite, SIGNOR; PMID 29079782]
CASK (Peripheral plasma membrane protein CASK) acts on ID1 [HPRD, Lit-BM-17, PhosphoPoint, SIGNOR, SPIKE, Wang; PMID 15694377]
FOXO3 (Forkhead box protein O3) inhibits ID1 [SPIKE; PMID 17132628]
Signalling regulators without a cited paper, each activates ID1: CEBPB, MAPK9, SMAD1, SMAD5, SMAD9 [Wang]
Signalling regulators without a cited paper, each inhibits ID1: RAP1A, TERF2IP [KEGG]
SMAD1 (SMAD family member 1) induces transcription of ID1 [ExTRI, KEGG, NTNU.Curated, TFactS; PMID 12296825, 15331632, 18381431, 20522807]
ATF3 (Cyclic AMP-dependent transcription factor ATF-3) represses transcription of ID1 [ExTRI, FANTOM4, TRRUST, DoRothEA confidence A; PMID 20565867, 21467165]
EGR1 (Early growth response protein 1) induces transcription of ID1 [ExTRI, NTNU.Curated, PAZAR, DoRothEA confidence D; PMID 18842581, 21506108]
FOXO3 (Forkhead box protein O3) represses transcription of ID1 [DoRothEA-A, ExTRI, PAZAR, TFactS, TFe, DoRothEA confidence A; PMID 16100571, 17132628]
SMAD3 (SMAD family member 3) induces transcription of ID1 [ExTRI, FANTOM4, NTNU.Curated, DoRothEA confidence D; PMID 19079362, 12718878]
SMAD4 (SMAD family member 4) induces transcription of ID1 [ExTRI, KEGG, NTNU.Curated, ReMap, DoRothEA confidence B; PMID 12296825, 19079362]
STAT5A (Signal transducer and activator of transcription 5A) induces transcription of ID1 [ExTRI, NTNU.Curated; PMID 12574125, 16618731]
TCF3 (Transcription factor E2-alpha) induces transcription of ID1 [ExTRI, NTNU.Curated; PMID 17490644, 22564737]
TP53 (Cellular tumor antigen p53) induces transcription of ID1 [ExTRI, NTNU.Curated, TRRUST, DoRothEA confidence D; PMID 16557594, 18556654]
AR (Androgen receptor) regulates transcription of ID1 [HTRIdb; PMID 20610535]
ATF5 (Cyclic AMP-dependent transcription factor ATF-5) represses transcription of ID1 [TRRUST, DoRothEA confidence D; PMID 18701499]
BHLHE40 (Class E basic helix-loop-helix protein 40) represses transcription of ID1 [ENCODE-proximal, ExTRI, NTNU.Curated; PMID 18556654]
CEBPA (CCAAT/enhancer-binding protein alpha) induces transcription of ID1 [PAZAR, TRRUST, DoRothEA confidence A; PMID 22568493]
FOXO1 (Forkhead box protein O1) represses transcription of ID1 [TFactS; PMID 16100571]
HAND2 (Heart- and neural crest derivatives-expressed protein 2) induces transcription of ID1 [GOA; PMID 24161931]
LYL1 (Protein lyl-1) induces transcription of ID1 [ExTRI, NTNU.Curated; PMID 18160048]
MYC (Myc proto-oncogene protein) induces transcription of ID1 [ENCODE-proximal, ExTRI, NTNU.Curated; PMID 20388787]
NSD2 (Histone-lysine N-methyltransferase NSD2) induces transcription of ID1 [TRRUST; PMID 16115125]
POU2F1 (POU domain, class 2, transcription factor 1) induces transcription of ID1 [GEREDB, TRRUST, DoRothEA confidence D; PMID 19212692]
SMAD5 (SMAD family member 5) induces transcription of ID1 [TFactS; PMID 20522807]
SP1 (Transcription factor Sp1) induces transcription of ID1 [ENCODE-proximal, ReMap, SIGNOR, DoRothEA confidence D; PMID 18025157]
TRIM28 (Transcription intermediary factor 1-beta) induces transcription of ID1 [TRRUST; PMID 21876767]
ZBTB18 (Zinc finger and BTB domain-containing protein 18) represses transcription of ID1 [ExTRI, NTNU.Curated; PMID 22234186]
ZNF382 (Zinc finger protein 382) represses transcription of ID1 [TRRUST, DoRothEA confidence D; PMID 20682794]
hsa-miR-125b targets the mRNA of ID1 [miRecords; PMID 18056640]
hsa-miR-338-5p targets the mRNA of ID1 [miRTarBase; PMID 31646712]
hsa-miR-381 targets the mRNA of ID1 [miRTarBase; PMID 22592211]
Phosphorylation at Ser36 by CAMK2A [PhosphoSite, SIGNOR; PMID 29079782]
Binding partners, no direction known: CAV1 [IntAct, Lit-BM-17; PMID 17855368]; ELK1 [HPRD, NetPath, SPIKE, Wang; PMID 10022839]; ELK4 [Cui2007, HPRD, NetPath, SPIKE, Wang; PMID 10022839]; GRB10 [Cui2007, Wang]; HES1 [Cui2007, HPRD, NetPath, SPIKE, Wang; PMID 11756408, 10022839]; IFI16 [HPRD, NetPath, SPIKE, Wang; PMID 11940648]; MYF5 [Cui2007, HINT, HPRD, HuRI, NetPath, SPIKE, Wang; PMID 9242638]; MYF6 [Cui2007, HPRD, NetPath, SPIKE, Wang; PMID 9242638]; MYOG [Cui2007, HPRD, HuRI, IntAct, NetPath, Wang; PMID 9242638, 32296183]; PSMD4 [BioGRID, Cui2007, HINT, HPRD, Lit-BM-17, NetPath, SPIKE, Wang; PMID 17891176, 9235903]

Intercellular roles and location: intracellular
SIGNOR pathways: Acute Myeloid Leukemia
NetPath pathways: Inhibitor of differentiation (ID)